Protoheme IX farnesyltransferase (gene CTAB, UniProt Q4JVK2, HMDBP13655); also called Heme B farnesyltransferase, Heme O synthase

Organism: Corynebacterium jeikeium K411
EC: 2.5.1.141
Specific function: Converts heme B (protoheme IX) to heme O by substitution of the vinyl group on carbon 2 of heme B porphyrin ring with a hydroxyethyl farnesyl side group.
Domains: UbiA (PF01040)

Pathways
Biosynthesis of cofactors (map01240); Biosynthesis of secondary metabolites (map01110); heme O biosynthesis; Oxidative phosphorylation (map00190); Porphyrin and chlorophyll metabolism (map00860)

Associated metabolites
Hydroxyethyl

Gene Ontology
Biological process: heme O biosynthetic process
Cellular component: integral to membrane; plasma membrane
Molecular function: protoheme IX farnesyltransferase activity

References
PMID 15968079